Type: protein
Organism: Homo sapiens

Targets:
[this protein] up-regulates the activity of AKT (protein family) (indirect). PMID 19573809
[this protein] up-regulates the activity of AKT1 (indirect). PMID 9346240, PMID 12167717, PMID 16293724, PMID 19573809
[this protein] up-regulates AKT2 (indirect). PMID 16293724
[this protein] up-regulates MTOR (indirect). PMID 18721898
[this protein] up-regulates RAC1 (indirect). PMID 21779497
[this protein] up-regulates Survival (phenotype) (indirect). PMID 14665640
[this protein] down-regulates the activity of IRS1 (indirect). PMID 11160134
[this protein] is a component of PI3K (complex). PMID 19805105
[this protein] up-regulates the quantity of PIP3 (small molecule) by chemical modification. PMID 24647478, PMID 24367090
[this protein] up-regulates the activity of AKT (protein family) by phosphorylation. PMID 12167717
[this protein] up-regulates the activity of BTK by phosphorylation. PMID 10201980
[this protein] up-regulates the activity of PIK3R1 by phosphorylation at Ser608. PMID 14729945
[this protein] up-regulates the activity of TPM1 by phosphorylation at Ser61. PMID 16094730

Regulator: PIK3CA
Identifier: P42336
Protein name: Phosphatidylinositol 4,5-bisphosphate 3-kinase catalytic subunit alpha isoform